MNXR196208: reaction in the MetaNetX namespace

Reaction: Curcumin (MNXM1363623) = Demethoxycurcumin (MNXM1371660)
Not balanced or not checked.
Compounds:
- Curcumin (MNXM1363623; keggC:C10443), C21H20O6, charge 0, SMILES COC1=C(O)C=CC(/C=C/C(=O)/C=C(O)/C=C/C2=CC(OC)=C(O)C=C2)=C1
- Demethoxycurcumin (MNXM1371660; keggC:C17742), C20H18O5, charge 0, SMILES COC1=C(O)C=CC(/C=C/C(O)=C/C(=O)/C=C/C2=CC=C(O)C=C2)=C1

The same reaction in each source database:
- KEGG R08812: Demethoxycurcumin <=> Curcumin
